MNXR194336: reaction in the MetaNetX namespace

Reaction: reduced [NADPH--hemoprotein reductase] (MNXM1090405) + 20-hydroxy-(5Z,8Z,11Z,14Z)-eicosatetraenoate (MNXM732711) + O2 (MNXM735438) = oxidized [NADPH--hemoprotein reductase] (MNXM1090406) + 20-hydroxy-8,9-epoxy-(5Z,11Z,14Z)-eicosatrienoate (MNXM745272) + H2O (WATER)
Not balanced or not checked.
Compounds:
- reduced [NADPH--hemoprotein reductase] (MNXM1090405; rheaG:11964)
- 20-hydroxy-(5Z,8Z,11Z,14Z)-eicosatetraenoate (MNXM732711; chebi:76624), C20H31O3, charge -1, SMILES O=C([O-])CCC/C=C\C/C=C\C/C=C\C/C=C\CCCCCO
- O2 (MNXM735438; chebi:15379), O2, charge 0, SMILES O=O
- oxidized [NADPH--hemoprotein reductase] (MNXM1090406; rheaG:11965)
- 20-hydroxy-8,9-epoxy-(5Z,11Z,14Z)-eicosatrienoate (MNXM745272; chebi:137474), C20H31O4, charge -1, SMILES O=C([O-])CCC/C=C\CC1OC1C/C=C\C/C=C\CCCCCO
- H2O (WATER; mnx:WATER), H2O, charge 0, SMILES [H]O[H]

The same reaction in each source database:
- Rhea 64980: 20-hydroxy-(5Z,8Z,11Z,14Z)-eicosatetraenoate + reduced [NADPH--hemoprotein reductase] + O2 = 20-hydroxy-8,9-epoxy-(5Z,11Z,14Z)-eicosatrienoate + oxidized [NADPH--hemoprotein reductase] + H2O + H(+)
